Possible Homo sapiens genes, matched automatically to the figure's text: DPF2, ZNF331, ZNF3, GNB2, ZNF626, ZNF408, CNOT3, ID3, ATF4, FHL2, ZNF212, NFKBIA, CSK, ATF3, PTP4A1, CREB3L2, GDI1, GNL1

Caption: Protein-protein interaction maps comprising the transforming growth factor β signaling pathway of transcription factors associated with liver cell proliferation. The protein-protein interaction maps consist of different stages of liver regeneration (0 d, 0.5 d, 1.5 d, 4.5 d and 7 d after CCl4-induced liver injury).
Paper: Protein-protein interaction map is a key gateway into liver regeneration. Chao Xie, et al. World J Gastroenterol. 2010 Jul 28;16(28):3491-3498. PMC2909548, F4
Pathway figure: Protein-protein interaction maps comprising the transforming growth factor B signaling pathway of transcription factors associated with liver cell proliferation
